homophytochelatin biosynthesis (MetaCyc pathway; reactions matched in BKMS-react)

1. poly gamma-glutamylcysteine-beta-alanine + glutathione = poly gamma-glutamylcysteine-beta-alanine + glycine
   enzyme:  (EC 2.3.2)
   note: natural substrates, generic, polymer
   ids: MetaCyc RXN-12528
2. glutathione + homoglutathione = gamma-Glu-Cys-gamma-Glu-Cys-beta-Ala + glycine
   enzyme:  (EC 2.3.2)
   note: natural substrates
   ids: MetaCyc RXN-12529
Gene names in square brackets are Swiss-Prot proteins with that EC number.